A KEGG ortholog group

## Functional classification
* KEGG Orthology (KO) > Not Included in Pathway or Brite > Unclassified: metabolism > Enzymes with EC numbers
* Enzymes > 6. Ligases > 6.3  Forming carbon-nitrogen bonds > 6.3.2  Acid-D-amino-acid ligases (peptide synthases) > 6.3.2.40  this ortholog

This ortholog is cyclopeptine synthase.
KEGG ortholog K23627
Symbol: ASQK
EC: 6.3.2.40

## Cross-references
* COG: COG1020 COG0500

## References
* Ishikawa N et al. Non-heme dioxygenase catalyzes atypical oxidations of 6,7-bicyclic systems to form the 6,6-quinolone core of viridicatin-type fungal alkaloids. Angew Chem Int Ed Engl 53:12880-4 (2014) doi:10.1002/anie.201407920
